Relations of Homo sapiens FOXC2 in PhosphoSitePlus, through Pathway Commons

FOXC2 has its phosphorylation controlled by MAPK14 [PMID 23878394, 26804168, 27292262].